A lipid-related gene of Saccharomyces cerevisiae S288c (LIPID MAPS Proteome Database).

Function: Required for nuclear protein import and mediates docking of import substrate to distinct nucleoporins. Serves a receptor for nuclear localization signals. Mediates the nuclear import of histones H2A and H2B
Function: Required for nuclear protein import and mediates docking of import substrate to distinct nucleoporins. Serves a receptor for nuclear localization signals. Mediates the nuclear import of histones H2A and H2B. {ECO:0000269 PubMed:11309407}.
Similarity: Belongs to the importin beta family
Similarity: Belongs to the importin beta family. {ECO:0000305}.
Similarity: Contains 1 importin N-terminal domain
Similarity: Contains 1 importin N-terminal domain. {ECO:0000255 PROSITE-ProRule:PRU00115}.
Similarity: Contains 8 HEAT repeats. {ECO:0000255 PROSITE- ProRule:PRU00103}.
Subcellular Location: Cytoplasm {ECO:0000250}. Nucleus envelope {ECO:0000250}.
Subcellular Location: Cytoplasm . Nucleus envelope .
Subunit: Forms a complex with importin alpha subunit.
KEGG pathways: RNA transport
GO function: protein transporter activity (IDA); Ran guanyl-nucleotide exchange factor activity (IDA)
GO process: nuclear pore complex assembly (IMP); phosphatidylcholine biosynthetic process (IMP); positive regulation of Ran GTPase activity (IDA); protein import into nucleus (IMP); protein targeting to membrane (IMP); regulation of protein desumoylation (IMP)
GO component: cytoplasm (IDA); nucleus (IEA)
Domains: Armadillo-like helical; Armadillo-type fold; HEAT; HEAT, type 2; Importin-beta_N; KPNB1

Name of this entry: KAP95, Kap95p (Saccharomyces cerevisiae S288c).